Klrb1 (MGI:MGI:96877)
GO-CAM causal activity model. Organism: Mus musculus.

Annotated activities:
- Klrb1 has protein binding; input Clec2h [PMID 21409442]
- Klrb1 has protein binding; input Clec2g [PMID 21409442]
- Klrb1 has protein binding; input Clec2i [PMID 21409442]
- Klrb1 has signaling receptor activity [PMID 21409442]